Data on one enzyme class from the literature (BRENDA)

Substrates and products:
- specific for acetyl-CoA, propionyl-CoA reacts with 11% of the activity of acetyl-CoA, butyryl-CoA reacts with 2% of the activity of acetyl-CoA, enzyme has a slight preference for stereomers in which the hydroxyl and isopropyl are cis located; Mentha x piperita [Croteau 1978]
- (+)-2-terpineol + acetyl-CoA -> CoA + (+)-2-terpineol acetate (low activity); Mentha x piperita [Croteau 1978]
- (+)-isomenthol + acetyl-CoA -> CoA + (+)-isomenthol acetate; Mentha x piperita [Martinkus 1981, Croteau 1978]
- (+)-menthol + acetyl-CoA -> CoA + (+)-menthol acetate; Mentha x piperita [Croteau 1978]
- (+)-neoisomenthol + acetyl-CoA -> CoA + (+)-neoisomenthol acetate; Mentha x piperita [Martinkus 1981, Croteau 1978]
- (-)-isomenthol + acetyl-CoA -> CoA + (-)-isomenthol acetate; Mentha x piperita [Croteau 1978]
- (-)-neoisomenthol + acetyl-CoA -> CoA + (-)-neoisomenthol acetate; Mentha x piperita [Croteau 1978]
- (-)-neomenthol + acetyl-CoA -> CoA + (-)-neomenthol acetate; Mentha x piperita [Croteau 1978]
- acetyl-CoA + (+)-neomenthol -> CoA + neomenthyl acetate; Mentha x piperita [Martinkus 1981, Croteau 1978]
- acetyl-CoA + (-)-menthol -> CoA + (-)-menthyl acetate; Mentha x piperita [Martinkus 1981, Croteau 1978]
- acetyl-CoA + borneol -> CoA + borneol acetate; Mentha x piperita [Croteau 1978]
- acetyl-CoA + cyclohexanol -> CoA + cyclohexanol acetate; Mentha x piperita [Croteau 1978]
- acetyl-CoA + n-decanol -> CoA + n-decanol acetate (best substrate); Mentha x piperita [Croteau 1978]

Activators (+):
- dithioerythritol (required for maximal activity); Mentha x piperita [Croteau 1978]

Inhibitors (-):
- diisopropylfluorophosphate (strong inhibitor, 50% inhibition at 0.1 mM); Mentha x piperita [Croteau 1978]
- EDTA (slightly inhibitory); Mentha x piperita [Croteau 1978]
- p-hydroxymercuribenzoate; Mentha x piperita [Croteau 1978]

KM:
- 0.2 mM for (-)-menthol (flower head enzyme); Mentha x piperita [Croteau 1978]
- 0.24 mM for d-neoisomenthol; Mentha x piperita [Martinkus 1981]
- 0.3 mM for (-)-menthol (leaf enzyme); Mentha x piperita [Croteau 1978]
- 0.31 mM for d-isomenthol; Mentha x piperita [Martinkus 1981]
- 0.32 mM for L-menthol; Mentha x piperita [Martinkus 1981]
- 0.35 mM for D-neomenthol; Mentha x piperita [Martinkus 1981]

Localisation:
- soluble (100000 g supernatant fraction); Mentha x piperita [Croteau 1978]

Source tissue:
- flower; Mentha x piperita [Croteau 1978]
- leaf; Mentha x piperita [Croteau 1978]
- leaf (midstem leaf of flowering plants); Mentha x piperita [Martinkus 1981]

Molecular weight:
- 37000 Da (gel filtration); Mentha x piperita [Croteau 1978]

pH optimum:
- 9; Mentha x piperita [Croteau 1978]

pH range:
- 7.5-10 (pH 7.5: about 50% of activity maximum, increase of activity up to pH 9.5, pH 10: about 40% of activity maximum); Mentha x piperita [Croteau 1978]

Stability:
- dithioerythritol, required for maximal stability; Mentha x piperita [Croteau 1978]

Storage:
- 0°C, 5 mM dithioerythritol, 15% glycerol, 60% loss of activity after 24 h; Mentha x piperita [Croteau 1978]

Purification:
- partial; Mentha x piperita [Croteau 1978]

Enzyme: EC 2.3.1.69: monoterpenol O-acetyltransferase.
Synonyms: acetyltransferase, monoterpenol, menthol transacetylase
Protein:
- peppermint; Mentha x piperita [Martinkus 1981, Croteau 1978]

References:
[Martinkus 1981] Martinkus, C.; Croteau, R. Metabolism of monoterpenes. Evidence for compartmentation of L-menthone metabolism in peppermint (Mentha piperita) leaves (1981), Plant Physiol., 68, 99-106.
[Croteau 1978] Croteau, R.; Hooper, C.L. Metabolism of monoterpenes. Acetylation of (-)-menthol by a soluble enzyme preparation from peppermint (Mentha piperita) leaves (1978), Plant Physiol., 61, 737-742.